L-arginine biosynthesis in Shewanella putrefaciens (strain CN-32 / ATCC BAA-453)

Class: Amino-acid biosynthesis

Regulator: Arginine repressor, gene argR (Sputcn32_3220), UniProt A4YAE9
  Location: Cytoplasm
  Function: Regulates arginine biosynthesis genes.

Sub-pathway: L-arginine from L-ornithine and carbamoyl phosphate
Step 2 of 3: Argininosuccinate synthase, gene argG (Sputcn32_3714), UniProt A4YBT9, EC 6.3.4.5
  L-citrulline + L-aspartate + ATP = 2-(N(omega)-L-arginino)succinate + AMP + diphosphate + H(+) [RHEA:10932]
  Location: Cytoplasm
  Evidence for the pathway: by sequence model
Step 3 of 3: Argininosuccinate lyase, gene argH (Sputcn32_3713), UniProt A4YBT8, EC 4.3.2.1
  2-(N(omega)-L-arginino)succinate = fumarate + L-arginine [RHEA:24020]
  Location: Cytoplasm
  Evidence for the pathway: by sequence model

Sub-pathway: N(2)-acetyl-L-ornithine from L-glutamate
Step 2 of 4: Acetylglutamate kinase, gene argB (Sputcn32_3716), UniProt A4YBU1, EC 2.7.2.8
  N-acetyl-L-glutamate + ATP = N-acetyl-L-glutamyl 5-phosphate + ADP [RHEA:14629]
  Location: Cytoplasm
  Function: Catalyzes the ATP-dependent phosphorylation of N-acetyl-L-glutamate.
  Evidence for the pathway: by sequence model
